MNXR145083: L-glutamate:tRNA(Glu) ligase (AMP-forming)

Reaction: diphosphate (MNXM11) + AMP (MNXM728294) + L-Glutamyl-tRNA-Glu (MNXM731037) = ATP (MNXM3) + L-glutamate (MNXM741173) + a tRNAglu (MNXM90886)
Not balanced or not checked.
EC numbers: 6.1.1.17 (glutamate--tRNA ligase); 6.1.1.24 (glutamate--tRNA(Gln) ligase)

The same reaction in each source database:
- ModelSEED rxn06937 (L-glutamate:tRNA(Glu) ligase (AMP-forming); Glutamate--tRNA ligase; Glutamyl-tRNA synthetase; Glutamyl-tRNAsynthetase; L-Glutamate:tRNA(Glu) ligase (AMP-forming); R05578; glutamate--trna ligase; glutamyl-tRNA synthetase): ATP + L-Glutamate + tRNA-Glu = PPi + AMP + H+ + L-Glutamyl-tRNA-Glu
- ModelSEED rxn30387 (glutamyl-tRNA synthetase, mitochondrial; GLUTRSm; Glutamate--tRNA ligase; Glutamyl-tRNA synthetase; Glutamyl-tRNAsynthetase; L-Glutamate:tRNA(Glu) ligase (AMP-forming); L-glutamate:tRNA(Glu) ligase (AMP-forming); glutamate--trna ligase; glutamyl-tRNA synthetase): ATP + L-Glutamate + tRNA-Glu = PPi + AMP + H+ + L-Glutamyl-tRNA-Glu
- ModelSEED rxn32256 (Glutamate--tRNA ligase; Glutamyl-tRNA synthetase; Glutamyl-tRNAsynthetase; L-Glutamate:tRNA(Glu) ligase (AMP-forming); L-glutamate:tRNA(Glu) ligase (AMP-forming); glutamate--trna ligase; glutamyl-tRNA synthetase; rxn327_p): ATP + L-Glutamate + tRNA-Glu = PPi + AMP + H+ + L-Glutamyl-tRNA-Glu
